Eplerenone
Homo sapiens, Comparative Toxicogenomics Database, MeSH D000077545

Interactions in context:
- Eplerenone inhibits the reaction [Aldosterone results in increased expression of ACTA2 mRNA] (PMID 17596522)
- Eplerenone inhibits the reaction [Aldosterone results in increased expression of ACTA2 protein] (PMID 17596522)
- Eplerenone inhibits the reaction [Aldosterone results in decreased expression of CDH1 mRNA] (PMID 17596522)
- Eplerenone inhibits the reaction [Aldosterone results in decreased expression of CDH1 protein] (PMID 17596522)
- CYP3A4 protein results in increased abundance of Eplerenone metabolite (PMID 31408697)
- CYP3A4 protein results in increased metabolism of Eplerenone (PMID 31408697)
- CYP3A5 protein results in increased abundance of Eplerenone metabolite (PMID 31408697)
- CYP3A5 protein results in increased metabolism of Eplerenone (PMID 31408697)
- Eplerenone inhibits the reaction [Aldosterone results in increased phosphorylation of and results in increased activity of MAPK1 protein] (PMID 17596522)
- Eplerenone inhibits the reaction [Aldosterone results in increased phosphorylation of and results in increased activity of MAPK3 protein] (PMID 17596522)
- Eplerenone inhibits the reaction [Aldosterone results in increased expression of SNAI1 mRNA] (PMID 17596522)

Effects on cell and tissue processes:
- Eplerenone inhibits the reaction [[Aldosterone affects reactive oxygen species metabolic process] which results in increased abundance of Reactive Oxygen Species], in Human Umbilical Vein Endothelial Cells, Intracellular Space (PMID 28214884)
- Eplerenone results in decreased regulation of blood pressure, in Cardiovascular System (PMID 16169319)
- Hydrochlorothiazide promotes the reaction [Eplerenone results in decreased regulation of blood pressure], in Cardiovascular System (PMID 16169319)
